PmrA regulon
Salmonella enterica subsp. enterica serovar Typhimurium str. 14028S, CollecTF

Regulator gene: Q8Z1P4

Repressed targets (1):
- STM14_1686: site TACACCATTACTTAATATTATCTTAATTTT at NC_016856.1:1486797-1486826, Beta-gal reporter assay, ChIP-PCR, DNAse footprinting, EMSA, Site directed mutagenesis, PMID 23690578
